Reaction: D-Ribulose 5-phosphate <-> Formate + 3,4-Dihydroxy-2-butanone 4-phosphate (SABIO-RK)

Candida albicans: 3,4-dihydroxy-2-butanone-4-phosphate synthase (EC 4.1.99.12), RIB3 (Q5A3V6). Source: Potential anti-infective targets in pathogenic yeasts: structure and properties of 3,4-dihydroxy-2-butanone 4-phosphate synthase of Candida albicans (PMID 15328619).
  D-Ribulose 5-phosphate => 3,4-Dihydroxy-2-butanone 4-phosphate + Formate; recombinant; pH 7.5; Km(D-Ribulose 5-phosphate) 0.037 M, Vmax 5.533e-06 mol s^-1 g^-1
  D-Ribulose 5-phosphate => Formate + 3,4-Dihydroxy-2-butanone 4-phosphate
  D-Ribulose 5-phosphate => 3,4-Dihydroxy-2-butanone 4-phosphate + Formate
Methanocaldococcus jannaschii: 3,4-dihydroxy-2-butanone-4-phosphate synthase (EC 4.1.99.12), ribB (Q60364). Source: Biosynthesis of riboflavin in archaea studies on the mechanism of 3,4-dihydroxy-2-butanone-4-phosphate synthase of Methanococcus jannaschii (PMID 12200440).
  D-Ribulose 5-phosphate => Formate + 3,4-Dihydroxy-2-butanone 4-phosphate; recombinant; pH 7.5, 37 °C; Vmax 2.467e-06 mol s^-1 g^-1, Km(D-Ribulose 5-phosphate) 0.00014 M
  D-Ribulose 5-phosphate => 3,4-Dihydroxy-2-butanone 4-phosphate + Formate
  D-Ribulose 5-phosphate => Formate + 3,4-Dihydroxy-2-butanone 4-phosphate